cis-2,3-Dihydrodiol 1,1,1-trichloro-2,2-bis(4'-chlorophenyl)ethane + NADP+ <=> 2,3-Dihydroxy-1,1,1-trichloro-2,2-bis(4'-chlorophenyl)ethane + NADPH + H+
KEGG reaction R05396

## Equation
cis-2,3-Dihydrodiol 1,1,1-trichloro-2,2-bis(4'-chlorophenyl)ethane + NADP+ <=> 2,3-Dihydroxy-1,1,1-trichloro-2,2-bis(4'-chlorophenyl)ethane + NADPH + H+

## Compounds
* NADPH (C00005, C21H30N7O17P3)
* NADP+ (C00006, C21H29N7O17P3)
* H+ (C00080, H)
* cis-2,3-Dihydrodiol 1,1,1-trichloro-2,2-bis(4'-chlorophenyl)ethane (C06649, C14H11Cl5O2)
* 2,3-Dihydroxy-1,1,1-trichloro-2,2-bis(4'-chlorophenyl)ethane (C06650, C14H9Cl5O2)

## Substrate-product pairs
* NADPH / NADP+ (RC00001)
* cis-2,3-Dihydrodiol 1,1,1-trichloro-2,2-bis(4'-chlorophenyl)ethane / 2,3-Dihydroxy-1,1,1-trichloro-2,2-bis(4'-chlorophenyl)ethane (RC00057)

## Enzymes
* (EC 1.3.1.-)

## Comment
* cis-2,3-dihydrodiol DDT dehydrogenase
* NADH (see R5395)
